SynGO synapse annotation of Insyn2a
GO-CAM causal activity model. Organism: Mus musculus.
Rationale: Figure 3a,b: HA-tagged InSyn2 was coexpressed in primary neuronal cells from mouse hippocampus with GPHN.FingR-GFP, a recombinant protein sensor of endogenous gephyrin (GPHN, a marker for inhibitory synapses) fused to green fluorescent protein (GFP). co-localization was ~50%. Figure 3d: InSyn2 coimmunoprecipitates with gephyrin (GPHN) when coexpressed in human embryonic kidney 293 (HEK293) cells.. Experimental description: M&M: "Primary neuronal cultures from mouse hippocampus were prepared as described previously" M&M: "HA-InSyn2 (NM_001143802)" -->> confirms selected uniprot record

Annotated activities:
1. activity of Insyn2a [PMID 27609886]
   occurs in: postsynaptic specialization (part of GABA-ergic synapse (part of hippocampal formation)) [PMID 27609886]

Gene products: Insyn2a